Pathway figure: The mechanism of TRPC5 in mediating chemoresistance
Paper: Transient receptor potential channel C5 in cancer chemoresistance. Dong-xu He, et al. Acta Pharmacol Sin. 2016 Jan;37(1):19-24. PMC4722981, F1
Automatic matches of the figure's words to Homo sapiens gene names (unchecked): TRPC5, NFATC3, CTNNB1

Caption: The mechanism of TRPC5 in mediating chemoresistance. (A) TRPC5 mediates the development of chemoresistance. In chemoresistant cancer cells, (1) overexpressed TRPC5 leads to the activation of the Ca2+signaling pathway. (2) NFATC3, β-catenin, and HIF-1 are activated and lead to (3) p-gp overexpression, EMT pathway activation, and angiogenesis, respectively. (4) Overexpressed p-gp localizes onto the plasma membrane (PM), which can pump out chemotherapeutic drugs, and thus directly induces chemoresistance, EMT pathway activation, and angiogenesis and indirectly induces chemoresistance by modulating apoptosis, metastasis, and other pathways. (B) TRPC5 mediates the spreading of chemoresistance. In chemoresistant cancer cells that overexpress TRPC5, (1) Extracellular vesicles (EVs) are formed with the TRPC5 protein on the EV membrane and TRPC5 mRNA inside the EV. (2) The EVs are transferred to chemosensitive recipient cells, where TRPC5-mediated chemoresistance develops. (3) The EVs spread into the circulating system, and TRPC5 levels in the EV positively correlate with clinical level of chemoresistance. Therefore, TRPC5 levels in the EV represent a diagnostic marker for chemoresistance.
